Pathway figure: TLR signaling adapter BCAP regulates inflammatory to reparatory macrophage transition by promoting histone lactylation
Paper: TLR signaling adapter BCAP regulates inflammatory to reparatory macrophage transition by promoting histone lactylation. Ricardo A. Irizarry-Caro, et al. Proc Natl Acad Sci U S A. 2020 Dec 1;117(48):30628-30638. PMC7720107, F5
Candidate Homo sapiens genes, from OCR of the figure and alias matching: MYD88, GSK3B, ARG1
Candidate Mus musculus genes, from OCR of the figure and alias matching: Myd88, Gsk3b, Arg1, Kif4

Caption: Schematic representation of dual role of BCAP in regulating inflammatory responses and induction of tissue repair genes. (Left) In WT macrophages, TLR ligation by LPS leads to activation of NF-κB which culminates in production of inflammatory cytokines. TLR ligation also activates PI3K-AKT in a BCAP-dependent manner. Activated AKT phosphorylates its downstream targets FOXO1 and GSK3β to limit inflammation. AKT activation also enhances glycolysis, which leads to accumulation of metabolic byproducts like lactate. This metabolite is used to promote histone lactylation, which is important for the up-regulation of reparative genes and overall reparative transition of macrophages. (Right) In BCAP-deficient macrophages, TLR ligation does not lead to activation of the PI3K-AKT pathway, which results in lack of inactivation of FOXO1 and GSK3β resulting in enhanced inflammatory phenotype. In addition, lack of active AKT leads to decreased glycolysis and lower production of lactate. This translates into reduced histone lactylation and hampered expression of reparative genes, thus diminishing reparative macrophage transition. Figure was created using Biorender.
